A KEGG module

## Reaction steps
(1) dTDP-4-oxo-6-deoxy-D-glucose => dTDP-3,4-dioxo-2,6-dideoxy-D-glucose. dTDP-4-oxo-6-deoxy-D-glucose <=> dTDP-3,4-dioxo-2,6-dideoxy-D-glucose + H2O (R05518, EC 4.2.1.159); catalysed by dTDP-4-dehydro-6-deoxy-alpha-D-glucopyranose 2,3-dehydratase (evaA, eryBVI, K16435).
(2) dTDP-3,4-dioxo-2,6-dideoxy-D-glucose => dTDP-4-oxo-2,6-dideoxy-D-glucose. dTDP-3,4-dioxo-2,6-dideoxy-D-glucose + NADPH + H+ <=> dTDP-4-oxo-2,6-dideoxy-D-glucose + NADP+ (R05526, EC 1.1.1.384); catalysed by dTDP-3,4-didehydro-2,6-dideoxy-alpha-D-glucose 3-reductase (spnN, oleW, K13327).
(3) dTDP-4-oxo-2,6-dideoxy-D-glucose => dTDP-4-oxo-2,6-dideoxy-L-mannose. dTDP-4-oxo-2,6-dideoxy-D-glucose <=> dTDP-4-oxo-2,6-dideoxy-L-mannose (R08597, EC 5.1.3.-); catalysed by dTDP-4-oxo-2,6-dideoxy-D-glucose 3,5-epimerase (oleL, K19858).
(4) dTDP-4-oxo-2,6-dideoxy-L-mannose => dTDP-L-olivose. dTDP-4-oxo-2,6-dideoxy-L-mannose + NADPH + H+ <=> dTDP-L-olivose + NADP+ (R06434); catalysed by 4-ketoreductase (oleU, K13319).

## Required orthologs, block by block
(1) dTDP-4-dehydro-6-deoxy-alpha-D-glucopyranose 2,3-dehydratase (evaA, eryBVI, K16435)
(2) dTDP-3,4-didehydro-2,6-dideoxy-alpha-D-glucose 3-reductase (spnN, oleW, K13327)
(3) dTDP-4-oxo-2,6-dideoxy-D-glucose 3,5-epimerase (oleL, K19858)
(4) 4-ketoreductase (oleU, K13319)

## Logical definition
K16435 K13327 K19858 K13319

Name of this module: dTDP-L-olivose biosynthesis
KEGG module M00801
Class: Pathway modules > Biosynthesis of terpenoids and polyketides > Polyketide sugar unit biosynthesis

## Pathways
Polyketide sugar unit biosynthesis (map00523)
Metabolic pathways (map01100)
Biosynthesis of secondary metabolites (map01110)
Biosynthesis of nucleotide sugars (map01250)

## Reaction modules
RM036  Epimerization and reduction in deoxysugar biosynthesis
RM038  Deoxygenation (dehydration and reduction) in deoxysugar biosynthesis

## References
Aguirrezabalaga I et al. Identification and expression of genes involved in biosynthesis of L-oleandrose and its intermediate L-olivose in the oleandomycin producer Streptomyces antibioticus. Antimicrob Agents Chemother 44:1266-75 (2000) doi:10.1128/AAC.44.5.1266-1275.2000
